Ogt, O-linked N-acetylglucosamine (GlcNAc) transferase (UDP-N-acetylglucosamine:polypeptide-N-acetylglucosaminyl transferase) (Mus musculus)

Lipid-related gene in the LIPID MAPS Proteome Database (LMP006123). Gene ID 108155. UniProt Q8CGY8.

Synonyms: 1110038P24Rik; 4831420N21Rik; AI115525; Ogtl
Alternate names: UDP-N-acetylglucosamine--peptide N-acetylglucosaminyltransferase 110 kDa subunit; O-GlcNAc transferase subunit p110; O-linked N-acetylglucosamine transferase 110 kDa subunit
Map Location: X X D
EC Number: 2.4.1.255
Catalytic Activity: UDP-N-acetyl-D-glucosamine + [protein]-L- serine = UDP + [protein]-3-O-(N-acetyl-D-glucosaminyl)-L-serine.
Catalytic Activity: UDP-N-acetyl-D-glucosamine + [protein]-L- threonine = UDP + [protein]-3-O-(N-acetyl-D-glucosaminyl)-L- threonine.
Function: Catalyzes the transfer of a single N-acetylglucosamine from UDP-GlcNAc to a serine or threonine residue in cytoplasmic and nuclear proteins resulting in their modification with a beta- linked N-acetylglucosamine (O-GlcNAc). Glycosylates a large and diverse number of proteins including histone H2B, AKT1, EZH2, PFKL, KMT2E/MLL5, MAPT/TAU and HCFC1. Can regulate their cellular processes via cross-talk between glycosylation and phosphorylation or by affecting proteolytic processing. Involved in insulin resistance in muscle and adipocyte cells via glycosylating insulin signaling components and inhibiting the 'Thr-308' phosphorylation of AKT1, enhancing IRS1 phosphorylation and attenuating insulin signaling. Involved in glycolysis regulation by mediating glycosylation of 6-phosphofructokinase PFKL, inhibiting its activity. Component of a THAP1/THAP3-HCFC1-OGT complex that is required for the regulation of the transcriptional activity of RRM1. Plays a key role in chromatin structure by mediating O- GlcNAcylation of 'Ser-112' of histone H2B: recruited to CpG-rich transcription start sites of active genes via its interaction with TET proteins (TET1, TET2 or TET3). As part of the NSL complex indirectly involved in acetylation of nucleosomal histone H4 on several lysine residues. O-GlcNAcylation of 'Ser-75' of EZH2 increases its stability, and facilitating the formation of H3K27me3 by the PRC2/EED-EZH2 complex (By similarity). Regulates circadian oscillation of the clock genes and glucose homeostasis in the liver. Stabilizes clock proteins ARNTL/BMAL1 and CLOCK through O-glycosylation, which prevents their ubiquitination and subsequent degradation. Promotes the CLOCK-ARNTL/BMAL1-mediated transcription of genes in the negative loop of the circadian clock such as PER1/2 and CRY1/2. {ECO:0000250, ECO:0000269 PubMed:23337503, ECO:0000269 PubMed:23395176}.
Induction: Expression in the liver oscillates in a circadian manner. {ECO:0000269 PubMed:23395176}.
Pathway: Protein modification; protein glycosylation.
Ptm: Phosphorylation on Ser-3 or Ser-4 by GSK3-beta positively regulates its activity. {ECO:0000269 PubMed:23395175}.
Ptm: Ubiquitinated, leading to its proteasomal degradation. {ECO:0000250}.
Similarity: Belongs to the glycosyltransferase 41 family. O-GlcNAc transferase subfamily. {ECO:0000305}.
Similarity: Contains 13 TPR repeats. {ECO:0000255 PROSITE- ProRule:PRU00339}.
Subcellular Location: Cytoplasm {ECO:0000250}. Nucleus {ECO:0000250}. Cell membrane {ECO:0000250}. Note=Mostly in the nucleus. Retained in the nucleus via interaction with HCFC1. After insulin induction, translocated from the nucleus to the cell membrane via phophatidylinisotide binding. Colocalizes with AKT1 at the plasma membrane (By similarity). {ECO:0000250}.
Subunit: Heterotrimer; consists of one 78 kDa subunit and two 110 kDa subunits dimerized via TPR repeats 6 and 7 (By similarity). Component of the MLL5-L complex, at least composed of KMT2E/MLL5, STK38, PPP1CA, PPP1CB, HCFC1, PPP1CC and ACTB. Component of a THAP1/THAP3-HCFC1-OGT complex. Component of the NSL complex at least composed of MOF/KAT8, KANSL1, KANSL2, KANSL3, MCRS1, PHF20, OGT1/OGT, WDR5 and HCFC1. Interacts directly with HCFC1; the interaction O-glycosylates HCFC1, regulates its proteolytic processing and transcriptional activity and, in turn, stabilizes OGT in the nucleus. Interacts (via TPRs 1-6) with SIN3A; the interaction mediates transcriptional repression in parallel with histone deacetylase (By similarity). Interacts (via TPR 5-6) with TET1, TET2 and TET3. Interacts (via TPR repeats 6 and 7) with ATXN10. Interacts with ARNTL/BMAL1. {ECO:0000250, ECO:0000269 PubMed:16182253, ECO:0000269 PubMed:23337503, ECO:0000269 PubMed:23352454}.
KEGG pathways: Other types of O-glycan biosynthesis
Reactome pathways: HATs acetylate histones
GO function: catalytic activity (ISS); enzyme activator activity (IEA); histone acetyltransferase activity (H4-K16 specific) (IEA); histone acetyltransferase activity (H4-K5 specific) (IEA); histone acetyltransferase activity (H4-K8 specific) (IEA); N-acetyltransferase activity (TAS); phosphatidylinositol-3,4,5-trisphosphate binding (ISS); protein N-acetylglucosaminyltransferase activity (ISS); protein O-GlcNAc transferase activity (IMP)
GO process: apoptotic process (ISS); cellular response to retinoic acid (IEA); circadian regulation of gene expression (IMP); histone H3-K4 trimethylation (IEA); histone H4-K16 acetylation (ISS); histone H4-K5 acetylation (ISS); histone H4-K8 acetylation (ISS); negative regulation of protein ubiquitination (IDA); phosphatidylinositol-mediated signaling (ISS); positive regulation of granulocyte differentiation (IEA); positive regulation of histone H3-K27 methylation (ISS); positive regulation of histone H3-K4 methylation (IEA); positive regulation of proteolysis (ISS); positive regulation of transcription from RNA polymerase II promoter (IEA); protein O-linked glycosylation (ISS); regulation of gluconeogenesis involved in cellular glucose homeostasis (IMP); regulation of glycolytic process (ISS); regulation of insulin receptor signaling pathway (IEA); regulation of Rac protein signal transduction (IEA); response to insulin (IEA)
GO component: cytoplasm (TAS); cytosol (ISS); histone acetyltransferase complex (ISS); intracellular (TAS); microtubule organizing center (IEA); MLL5-L complex (IEA); nucleus (ISS); plasma membrane (ISS)
Domains: O-GlcNAc transferase, C-terminal; Tetratricopeptide TPR1; Tetratricopeptide repeat; Tetratricopeptide repeat-containing domain; Tetratricopeptide-like helical domain